Organism: Coxiella burnetii (strain RSA 331 / Henzerling II)

Member: Lipoprotein signal peptidase, gene lspA (COXBURSA331_A0509), UniProt A9NBM6, EC 3.4.23.36
  Release of signal peptides from bacterial membrane prolipoproteins. Hydrolyzes -Xaa-Yaa-Zaa-|-(S,diacylglyceryl)Cys-, in which Xaa is hydrophobic (preferably Leu), and Yaa (Ala or Ser) and Zaa (Gly or Ala) have small, neutral side chains.
  Location: Cell inner membrane; Multi-pass membrane protein
  Function: This protein specifically catalyzes the removal of signal peptides from prolipoproteins.
  Evidence for the pathway: by sequence model

Pathway: lipoprotein biosynthesis (signal peptide cleavage) (protein modification) in Coxiella burnetii (strain RSA 331 / Henzerling II).
